dihydrozeatin-9-N-glucoside-O-glucoside (cpd24528) in ModelSEED biochemistry

formula C22H35N5O11, charge 0, mass 545.0; SMILES C[C@@H](CCNc1ncnc2c1ncn2[C@H]1O[C@H](CO)[C@@H](O)[C@H](O)[C@H]1O)CO[C@H]1O[C@H](CO)[C@@H](O)[C@H](O)[C@H]1O; InChIKey KDIRTCPHKDPWMQ-HOQAQFJJSA-N

MetaCyc CPD-4621

Formed in:
- dihydrozeatin-9-N-glucoside + UDP-GLUCOSE <=> UDP + H+ + dihydrozeatin-9-N-glucoside-O-glucoside (rxn24005, EC 2.4.1.-)
- UDP-glucose + dihydrozeatin-9-N-glucoside <=> UDP + H+ + dihydrozeatin-9-N-glucoside-O-glucoside (rxn24006, EC 2.4.1.-)